Curated chemical-gene interactions, Comparative Toxicogenomics Database
Organism: Sus scrofa

Effects on cell and tissue processes:
- [deoxynivalenol affects regulation of cellular metabolic process] which results in decreased abundance of the compound, in Intestinal Mucosa, Cell Line (PMID 35307453)

Compound: ginsenoside Ro (MeSH C064378)
